Organism: Homo sapiens

Receptors in cell-cell communication lists:
1. NEGR1 (Neuronal growth regulator 1): listed by Cellinker (via LIANA), NicheNet v2
2. OPCML (Opioid-binding protein/cell adhesion molecule): listed by Cellinker (via LIANA), NicheNet v2

Ligand: LSAMP
Protein name: Limbic system-associated membrane protein